Organism: Nostoc punctiforme (strain ATCC 29133 / PCC 73102)

Sub-pathway: acetyl-CoA from acetate
Step 1 of 2: Acetate kinase, gene ackA (Npun_F4874), UniProt B2J068, EC 2.7.2.1
  acetate + ATP = acetyl phosphate + ADP [RHEA:11352]
  Cofactors: Mg(2+), Mn(2+)
  Location: Cytoplasm
  Evidence for the pathway: by sequence model

Pathway: acetyl-CoA biosynthesis (metabolic intermediate biosynthesis) in Nostoc punctiforme (strain ATCC 29133 / PCC 73102).
